Curated lipid reactions of one Rattus norvegicus enzyme (SwissLipids):

1. H2O + 1,2-diacyl-sn-glycero-3-phospho-1D-myo-inositol-4,5-bisphosphate => 1D-myo-inositol 1,4,5-trisphosphate + 1,2-diacyl-sn-glycerol + H+ (RHEA:33180)
2. 1,2-diacyl-sn-glycero-3-phospho-1D-myo-inositol + H2O => H+ + 1,2-diacyl-sn-glycerol + D-myo-inositol 1-phosphate (RHEA:43485)

Name of this entry: Plcb1 (1-phosphatidylinositol 4,5-bisphosphate phosphodiesterase beta-1, P10687), Rattus norvegicus.